a 4,5-saturated-(2E)-enoyl-CoA (cpd41346) in ModelSEED biochemistry

formula C26H37N7O17P3RS, charge -4; SMILES *CC/C=C/C(=O)SCCNC(=O)CCNC(=O)[C@H](O)C(C)(C)COP(=O)([O-])OP(=O)([O-])OC[C@H]1O[C@@H](n2cnc3c(N)ncnc32)[C@H](O)[C@@H]1OP(=O)([O-])[O-]

ChEBI 85100

Formed in:
- NADPH + H+ + 2-trans-4-cis-dienoyl-CoAs <=> NADP + a 4,5-saturated-(2E)-enoyl-CoA (rxn52046)
Consumed in:
- NADP + a 4,5-saturated-(2E)-enoyl-CoA <=> NADPH + H+ + trans,trans-2,3,4,5-Tetradehydroacyl-CoA (rxn48736)